A KEGG ortholog group

Functional classification:
* KEGG Orthology (KO) > Brite Hierarchies > Protein families: genetic information processing > Spliceosome
* Spliceosome > Other splicing related proteins > Minor spliceosome components > Minor spliceosome specific factors

Name of this ortholog: U11/U12 small nuclear ribonucleoprotein 25 kDa protein
KEGG ortholog K13153
Symbol: SNRNP25

Genes in model organisms:
* Homo sapiens (human): SNRNP25
* Mus musculus (house mouse): Snrnp25
* Arabidopsis thaliana (thale cress): AT3G07860
* Rattus norvegicus (rat): Snrnp25
* Danio rerio (zebrafish): snrnp25
* Oryza sativa japonica (Japanese rice): 4337305

References:
* Pessa HK et al. Minor spliceosome components are predominantly localized in the nucleus. Proc Natl Acad Sci U S A 105:8655-60 (2008) doi:10.1073/pnas.0803646105
